# SKI (SKI proto-oncogene)

Organism: Homo sapiens
Source: HTRIdb
Content: experimentally verified transcription factor binding to human genes, grouped by technique and paper

Chromatin Immunoprecipitation, PMID 15128733 (1):
SMAD7
